RIM20 (SGD:S000005801)
Organism: Saccharomyces cerevisiae S288C
Type: Gene Ontology causal activity model

Annotated activities:
- RIM20 acts in invasive growth in response to glucose limitation [PMID 18202364]
- RIM20 acts in protein processing [PMID 11698381]
- RIM20 acts in sporulation resulting in formation of a cellular spore [PMID 11698381]
- RIM20 has no recorded molecular function [GO_REF:0000015]
Other statements:
- RIM20 (located in cytoplasm) [PMID 14562095]
- RIM20 (located in nucleus) [PMID 14562095]